Hypothetical pathway by which desflurane/hypoxia induces a vicious cycle  of apoptosis and AB generation/aggregation
The Inhalation Anesthetic Desflurane Induces Caspase Activation and  Increases Amyloid β-Protein Levels under Hypoxic  Conditions. Bin Zhang, et al. J Biol Chem. 2008 May 2;283(18):11866-11875. PMC2335348, F8

Hypothetical pathway by which desflurane/hypoxia induces a vicious cycle of apoptosis and Aβ generation/aggregation. Desflurane/hypoxia induces caspase-3 activation/apoptosis. Caspase activation, in turn, increases BACE levels, which serves to increase Aβ generation. Desflurane/hypoxia also enhances Aβ aggregation, which further induces caspase-3 activation and apoptosis. Elevated Aβ generation and Aβ aggregation then further induces apoptosis leading to a vicious cycle of desflurane/hypoxia-induced apoptosis and Aβ generation/aggregation.
